Organism: Pseudomonas aeruginosa PAO1
Location: Cell inner membrane; Peripheral membrane protein
General function: Involved in nucleotide binding
Specific function: Part of the ABC transporter complex ModABC involved in molybdenum import. Responsible for energy coupling to the transport system

Metabolites
Adenosine triphosphate; ADP; Hydrogen ion; Inorganic phosphate; Molybdate; Phosphate; Sulfate; Water

Gene Ontology
Component: ATP-binding cassette (ABC) transporter complex; cell part; cell wall; external encapsulating structure; Gram-negative-bacterium-type cell wall; macromolecular complex; membrane; peptidoglycan-based cell wall; protein complex
Function: adenyl nucleotide binding; adenyl ribonucleotide binding; anion transmembrane transporter activity; ATP binding; ATPase activity; binding; catalytic activity; cation binding; cation transmembrane transporter activity; hydrolase activity; hydrolase activity, acting on acid anhydrides; hydrolase activity, acting on acid anhydrides, catalyzing transmembrane movement of substances; hydrolase activity, acting on acid anhydrides, in phosphorus-containing anhydrides; inorganic anion transmembrane transporter activity; ion binding; ion transmembrane transporter activity; metal ion binding; metal ion transmembrane transporter activity; molybdate ion transmembrane transporter activity; molybdate transmembrane-transporting ATPase activity; molybdenum ion binding; molybdenum ion transmembrane transporter activity; nucleoside binding; nucleoside-triphosphatase activity; nucleotide binding; purine nucleoside binding; pyrophosphatase activity; substrate-specific transmembrane transporter activity; transition metal ion binding; transmembrane transporter activity; transporter activity
Process: anion transport; cation transport; establishment of localization; inorganic anion transport; ion transport; metal ion transport; molybdate ion transport; transport

Protein: Molybdenum import ATP-binding protein ModC (modC, PA1861)